Organism: Eremothecium gossypii (strain ATCC 10895 / CBS 109.51 / FGSC 9923 / NRRL Y-1056) (Yeast) (Ashbya gossypii)

Member: NEDD8-conjugating enzyme UBC12, gene UBC12 (ADL035C), UniProt Q75AF2, EC 2.3.2.34
  [E1 NEDD8-activating enzyme]-S-[NEDD8 protein]-yl-L-cysteine + [E2 NEDD8-conjugating enzyme]-L-cysteine = [E1 NEDD8-activating enzyme]-L-cysteine + [E2 NEDD8-conjugating enzyme]-S-[NEDD8-protein]-yl-L-cysteine.
  Function: Accepts the ubiquitin-like protein NEDD8/RUB1 from the UBA3-ULA1 E1 complex and catalyzes its covalent attachment to other proteins.

Pathway: protein neddylation (protein modification) in Eremothecium gossypii (strain ATCC 10895 / CBS 109.51 / FGSC 9923 / NRRL Y-1056) (Yeast) (Ashbya gossypii).
